Organism: Homo sapiens
Source: CellTypist, cell subtype

Members (5):
1. CTSG, FLT3, MPO, SCART1, TRBV10-2

Category: CMP